Organism: Arabidopsis thaliana
Source: AraCyc 15.0

Reaction steps:
1. H+ + α-D-glucopyranose 1-phosphate + dTTP => dTDP-α-D-glucose + diphosphate (EC 2.7.7.24)
   no enzyme is linked to this step in the database
2. dTDP-α-D-glucose => H2O + dTDP-4-dehydro-6-deoxy-α-D-glucopyranose (EC 4.2.1.46)
   no enzyme is linked to this step in the database
3. H+ + dTDP-4-dehydro-6-deoxy-α-D-glucopyranose + NADPH => dTDP-β-L-rhamnose + NADP+
   enzyme: nucleotide rhamnose synthase, encoded by NRS/ER (AT1G63000.1); Km NADPH 90 µM, dTDP-4-dehydro-6-deoxy-α-D-glucopyranose 16.9 µM; evidence: experimental, PMID 15020741. Note: NADPH is a required cofactor for the activity of the enzyme. NADH can also be used but with lesser efficiency [PMID 15020741]. Optimal activity was found for this enzyme for pH between 5.5 and 7.5 [PMID 15020741]. The addition of MgCl2 or CaCl2 had no discernible effect of enzyme activity [PMID 15020741].

Genes (1): NRS/ER

This is the pathway dTDP-L-rhamnose biosynthesis II

Identifier: PWY-3221
Pathway class: dTDP-L-Rhamnose-Biosynthesis
Evidence: computational, experimental
References: PMID 15020741, 11554483

Summary:
General Information: L-Rhamnose is a component of the plant cell wall pectic polysaccharides rhamnogalacturonan I and rhamnogalacturonan II and is also present in diverse secondary metabolites incliding anthocyanins, flavonoids and triterpenoids. Rhamnosyl transferases have been shown to utilize UDP-β-L-rhamnose as the donor substrate [PMID 1939145, 15020741], although in mung bean (Vigna radiata), both dTDP-β-L-Rhamnose and UDP-β-L-rhamnose were reported to act as sugar donors for the rhamnosylation of flavonoids [PMID 13864832]. In general UDP-D-glucose is used in plants rather than dTDP-D-glucose as a precursor in the de novo synthesis of L-rhamnose. Pathway Characteristics: Compared to the bacterial biosynthesis pathway of dTDP-L-rhamnose from dTDP-D-glucose which involves three enzymes (dehydratase, epimerase and reductase, see dTDP-β-L-rhamnose biosynthesis in MetaCyc), its plant homologue only has two steps, the latter two enzymatic activities (epimerase and reductase) being performed by one unique enzyme, NRS/ER [PMID 15020741]. To date the existence of a dTDP-D-glucose-4,6-dehydratase has not been experimentally proven in plants.
